LL-Z1272beta biosynthetic gene cluster (FunBGCs FBGC00010)

Organism: Stachybotrys bisbyi PYH05-7
Core enzymes: NR-PKS, PT (UbiA), NRPS-like

Genes, in cluster order
- stbA (BAV19379.1): polyketide synthase StbA
- stbB (BAV19380.1): NRPS-like carboxylic acid reductase StbB
- stbC (BAV19381.1): UbiA-like prenyltransferase StbC

References: PMID 26972702, doi:10.1002/cbic.201600087